Curated chemical-gene interactions, Comparative Toxicogenomics Database
Organism: Rattus norvegicus

Interactions in context:
- AM 251 inhibits the reaction [the compound binds to and results in increased activity of CNR1 protein] (PMID 26686391)
- the compound binds to and results in increased activity of CNR1 protein (PMID 26686391)

Effects on cell and tissue processes:
- the compound affects dopamine metabolic process, in Nucleus Accumbens (PMID 26686391)
- [the compound affects dopamine metabolic process] which results in increased abundance of Dopamine, in Nucleus Accumbens (PMID 26686391)

Compound: N-(1-adamantyl)-1-(5-fluoropentyl)-1H-indazole-3-carboxamide (MeSH C000603150)
